# POP5
Organism: Homo sapiens
Identifier: Q969H6
Protein name: Ribonuclease P/MRP protein subunit POP5

Regulation collected from pathway and interaction resources:
Binding partners, no direction known: CCDC102B [HuRI, IntAct; PMID 25416956, 32296183]; CEP44 [HuRI, IntAct; PMID 25416956, 32296183]; POP1 [HINT, HPRD, SPIKE; PMID 15096576, 30454648, 33961781, 17145710]; POP4 [HINT, HPRD, IntAct, SPIKE; PMID 15096576, 33961781, 10352175, 16189514]; RPP14 [HINT, HPRD, IntAct, SPIKE; PMID 15096576, 30454648, 33961781, 16189514]; RPP25 [HINT, HPRD, IntAct, SPIKE; PMID 15096576, 33961781, 17145710]; RPP30 [HINT, HuRI, IntAct; PMID 30454648, 33961781, 32296183]; TRAF1 [HuRI, IntAct; PMID 25416956, 32296183]

Intercellular roles and location: intracellular